SynGO synapse annotation of Dag1
Organism: Mus musculus
Type: Gene Ontology causal activity model
Rationale: Fig 4 Neuronal DG ablation leads to selective loss of markers of CCK-positive basket cell terminals Literal "We found that markers for presynaptic terminals from CCK-positive interneurons were virtually absent in CA1 pyramidal layer of DG cKO mice (Fig. 4A-D,G, I,K)."Synaptotagmin 2 and PV immunolabeling was still present in typical punctate distribution in the pyramidal layer of cKO mice (Fig. 4A-D,H, J ), demonstrating the specific requirement of DG for formation of presynaptic terminals from CCK-positive interneurons. Fig 8 h,i,j Formation and maintenance of CCK-positive basket cell terminals require neuronal DG Literal "Examination of VGluT3-positive terminals at 28 dpi in Cre-expressing regions of CA1 pyramidal layer revealed a moderate but significant reduction of VGluT3 puncta density and size in homozygously floxed mice compared with contralateral side compared with the ipsilateral side of heterozygously floxed mice (Fig. 8H). VGluT3- positive terminals in heterozygous mice were not affected. Compromised VGluT3 immunolabeling was also found at later time points in homozygous mice, and the effect became more prominent with increased time after injection (Fig. 8I, J ). Together, these results provide strong evidence for a role of DG bothin synapse formation and in retrograde trans-synaptic signaling for maintenance of CCK-positive terminals." 9/11/2017 Pim - DAG1 protein is a postsynaptic protein in GABAergic synapses onto hippocampal pyramidal neurons. - Postsynaptic DAG1 is needed for localization of GABARs to the PSD (Fig.3) --> term 'regulation of neurotransmitter receptor localization to postsynaptic specialization membrane (GO:0098696)' - Postsynaptic DAG1 is needed for formation and maintenance of functional axon terminals from CCK-positive basket cells onto hippocampal pyramidal neurons. (Fig.4, 5, 7,8 ,9, 10) --> term 'retrograde trans-synaptic signaling by trans-synaptic protein complex (GO:0098942)' regulates 'presynapse organization' Note: The presynaptic partner protein remains unidentified, but is shown not to be neurexin: "Therefore, DG function for CCK-positive terminals is likely neurexin-independent, which suggests that a novel presynaptic receptor might be involved in this trans-synaptic connection.". Experimental description: The experiments were done in mice Literal "Mice harboring loxP sites in exon 2 of Dag1 were obtained from The Jackson Laboratory.NEX-Cre transgenic mice were used to achieve selective ablation of neuronal DG"

Annotated activities:
1. activity of Dag1 [PMID 27707967]
   part of: regulation of synapse organization (occurs in GABA-ergic synapse (part of hippocampal formation)) [PMID 27707967]
2. activity of Dag1 [PMID 27707967]
   part of: regulation of synapse organization (occurs in GABA-ergic synapse (part of neocortex)) [PMID 27707967]

Gene products: Dag1